Organism: Homo sapiens
Source: UniProt family, family

Members (19):
ADCY1, ADCY10, ADCY2, ADCY3, ADCY4, ADCY5, ADCY6, ADCY7, ADCY8, ADCY9, GUCY1A1, GUCY1A2, GUCY1B1, GUCY1B2, GUCY2C, GUCY2D, GUCY2F, NPR1, NPR2

Category: Adenylyl cyclase class-4/guanylyl cyclase